# two-component system, response regulator RegA
KEGG ortholog K15012
Symbol: regA, regR, actR

## Pathways
Two-component system (map02020)

## Functional classification
KEGG Orthology (KO) > Brite Hierarchies > Protein families: signaling and cellular processes > Two-component system
Two-component system > Other families > RegB-RegA (redox response)

## Genes in model organisms
Pseudomonas aeruginosa PAO1: roxR

## Cross-references
COG: COG4567
GO: 0000156

## References
Abdou E et al. RegA, the regulator of the two-component system RegB/RegA of Brucella suis, is a controller of both oxidative respiration and denitrification required for chronic infection in mice. Infect Immun 81:2053-61 (2013) doi:10.1128/IAI.00063-13
Lindemann A et al. New target genes controlled by the Bradyrhizobium japonicum two-component regulatory system RegSR. J Bacteriol 189:8928-43 (2007) doi:10.1128/JB.01088-07
Emmerich R et al. Evidence for a functional similarity between the two-component regulatory systems RegSR, ActSR, and RegBA (PrrBA) in alpha-Proteobacteria. Arch Microbiol 174:307-13 (2000) doi:10.1007/s002030000207
